IMP biosynthesis via de novo pathway in Corynebacterium ammoniagenes (Brevibacterium ammoniagenes)

Class: Purine metabolism

Sub-pathway: 5-amino-1-(5-phospho-D-ribosyl)imidazole from N(2)-formyl-N(1)-(5-phospho-D-ribosyl)glycinamide
Step 1 of 2: Phosphoribosylformylglycinamidine synthase subunit PurL, gene purL, UniProt Q9RHW9, EC 6.3.5.3
  N(2)-formyl-N(1)-(5-phospho-beta-D-ribosyl)glycinamide + L-glutamine + ATP + H2O = 2-formamido-N(1)-(5-O-phospho-beta-D-ribosyl)acetamidine + L-glutamate + ADP + phosphate + H(+) [RHEA:17129]
  Location: Cytoplasm
  Function: Part of the phosphoribosylformylglycinamidine synthase complex involved in the purines biosynthetic pathway. Catalyzes the ATP-dependent conversion of formylglycinamide ribonucleotide (FGAR) and glutamine to yield formylglycinamidine ribonucleotide (FGAM) and glutamate. The FGAM synthase complex is composed of three subunits. PurQ produces an ammonia molecule by converting glutamine to glutamate. PurL transfers the ammonia molecule to FGAR to form FGAM in an ATP-dependent manner. PurS interacts with PurQ and PurL and is thought to assist in the transfer of the ammonia molecule from PurQ to PurL.
  Evidence for the pathway: by sequence model
Step 1 of 2: Phosphoribosylformylglycinamidine synthase subunit PurQ, gene purQ, UniProt Q9RHX0, EC 6.3.5.3, 3.5.1.2
  N(2)-formyl-N(1)-(5-phospho-beta-D-ribosyl)glycinamide + L-glutamine + ATP + H2O = 2-formamido-N(1)-(5-O-phospho-beta-D-ribosyl)acetamidine + L-glutamate + ADP + phosphate + H(+) [RHEA:17129]
  L-glutamine + H2O = L-glutamate + NH4(+) [RHEA:15889]
  Location: Cytoplasm
  Function: Part of the phosphoribosylformylglycinamidine synthase complex involved in the purines biosynthetic pathway. Catalyzes the ATP-dependent conversion of formylglycinamide ribonucleotide (FGAR) and glutamine to yield formylglycinamidine ribonucleotide (FGAM) and glutamate. The FGAM synthase complex is composed of three subunits. PurQ produces an ammonia molecule by converting glutamine to glutamate. PurL transfers the ammonia molecule to FGAR to form FGAM in an ATP-dependent manner. PurS interacts with PurQ and PurL and is thought to assist in the transfer of the ammonia molecule from PurQ to PurL.
  Evidence for the pathway: by sequence model

Sub-pathway: 5-amino-1-(5-phospho-D-ribosyl)imidazole-4-carboxylate from 5-amino-1-(5-phospho-D-ribosyl)imidazole (N5-CAIR route)
Step 1 of 2: N5-carboxyaminoimidazole ribonucleotide synthase, gene purK, UniProt Q44678, EC 6.3.4.18
  5-amino-1-(5-phospho-beta-D-ribosyl)imidazole + hydrogencarbonate + ATP = 5-carboxyamino-1-(5-phospho-D-ribosyl)imidazole + ADP + phosphate + 2 H(+) [RHEA:19317]
  Evidence for the pathway: by sequence model
Step 2 of 2: N5-carboxyaminoimidazole ribonucleotide mutase, gene purE, UniProt Q44679, EC 5.4.99.18
  5-carboxyamino-1-(5-phospho-D-ribosyl)imidazole + H(+) = 5-amino-1-(5-phospho-D-ribosyl)imidazole-4-carboxylate [RHEA:13193]
  Evidence for the pathway: by sequence model

Sub-pathway: 5-amino-1-(5-phospho-D-ribosyl)imidazole-4-carboxamide from 5-amino-1-(5-phospho-D-ribosyl)imidazole-4-carboxylate
Step 1 of 2: Phosphoribosylaminoimidazole-succinocarboxamide synthase, gene purC, UniProt Q9RHX2, EC 6.3.2.6
  5-amino-1-(5-phospho-D-ribosyl)imidazole-4-carboxylate + L-aspartate + ATP = (2S)-2-[5-amino-1-(5-phospho-beta-D-ribosyl)imidazole-4-carboxamido]succinate + ADP + phosphate + 2 H(+) [RHEA:22628]
  Evidence for the pathway: by sequence model

Sub-pathway: 5-formamido-1-(5-phospho-D-ribosyl)imidazole-4-carboxamide from 5-amino-1-(5-phospho-D-ribosyl)imidazole-4-carboxamide (10-formyl THF route)
Step 1 of 1: Bifunctional purine biosynthesis protein PurH, gene purH, UniProt Q9RHX6, EC 2.1.2.3, 3.5.4.10
  (6R)-10-formyltetrahydrofolate + 5-amino-1-(5-phospho-beta-D-ribosyl)imidazole-4-carboxamide = 5-formamido-1-(5-phospho-D-ribosyl)imidazole-4-carboxamide + (6S)-5,6,7,8-tetrahydrofolate [RHEA:22192]
  IMP + H2O = 5-formamido-1-(5-phospho-D-ribosyl)imidazole-4-carboxamide [RHEA:18445]
  Evidence for the pathway: by sequence model

Sub-pathway: IMP from 5-formamido-1-(5-phospho-D-ribosyl)imidazole-4-carboxamide
Step 1 of 1: Bifunctional purine biosynthesis protein PurH, gene purH, UniProt Q9RHX6, EC 2.1.2.3, 3.5.4.10
  (6R)-10-formyltetrahydrofolate + 5-amino-1-(5-phospho-beta-D-ribosyl)imidazole-4-carboxamide = 5-formamido-1-(5-phospho-D-ribosyl)imidazole-4-carboxamide + (6S)-5,6,7,8-tetrahydrofolate [RHEA:22192]
  IMP + H2O = 5-formamido-1-(5-phospho-D-ribosyl)imidazole-4-carboxamide [RHEA:18445]
  Evidence for the pathway: by sequence model

Sub-pathway: N(1)-(5-phospho-D-ribosyl)glycinamide from 5-phospho-alpha-D-ribose 1-diphosphate
Step 2 of 2: Phosphoribosylamine--glycine ligase, gene purD, UniProt Q9RHX4, EC 6.3.4.13
  5-phospho-beta-D-ribosylamine + glycine + ATP = N(1)-(5-phospho-beta-D-ribosyl)glycinamide + ADP + phosphate + H(+) [RHEA:17453]
  Cofactors: Mg(2+), Mn(2+)
  Evidence for the pathway: by sequence model
